6 reactions in ModelSEED biochemistry, ordered through shared intermediates.

1. rxn00289 | (2S,3R)-3-hydroxybutane-1,2,3-tricarboxylate pyruvate-lyase (succinate-forming) | Methylisocitrate <=> Pyruvate + Succinate | EC 4.1.3.30; dG'0 5.0 +/- 1.3 kcal/mol (Group contribution)
2. rxn00674 | Propanoate:CoA ligase (AMP-forming) | ATP + CoA + Propionate <=> PPi + AMP + Propionyl-CoA | EC 6.2.1.1, 6.2.1.17; dG'0 -0.1 +/- 0.0 kcal/mol (openTECR)
3. rxn17392 | 2-methylcitrate synthase | H2O + Oxaloacetate + Propionyl-CoA <=> CoA + H+ + (2S,3S)-2-hydroxybutane-1,2,3-tricarboxylate | EC 2.3.3.5
4. rxn25279 | 2-methylcitrate dehydratase (2-methyl-trans-aconitate forming) | (2S,3S)-2-hydroxybutane-1,2,3-tricarboxylate <=> H2O + 2-methyl-trans-aconitate | EC 4.2.1.117; dG'0 0.8 +/- 0.7 kcal/mol (eQuilibrator)
5. rxn25278 | 2-methylaconitate isomerase | 2-methyl-trans-aconitate <=> cis-2-Methylaconitate | dG'0 -0.0 +/- 0.0 kcal/mol (eQuilibrator)
6. rxn03061 | (2S,3R)-3-Hydroxybutane-1,2,3-tricarboxylate hydro-lyase | Methylisocitrate <=> H2O + cis-2-Methylaconitate | EC 4.2.1.99; dG'0 0.8 +/- 0.7 kcal/mol (eQuilibrator)

Name of this MetaCyc pathway: 2-methylcitrate cycle II
Classes: 2-Methylcitrate Cycle; Propanoate Degradation; Carboxylate Degradation; Degradation/Utilization/Assimilation